MNXR181674: aldehyde dehydrogenase [NAD(P)+]

Reaction: 2 H(+) (MNXM1) + (5Z,8Z,11Z,14Z,17Z)-eicosapentaenoate (MNXM727959) + NADPH (MNXM738702) = NADP(+) (MNXM5) + Palustradienal (MNXM7620) + H2O (WATER)
Mass and charge balanced.
Compounds:
- H(+) (MNXM1; mnx:PROTON), H, charge 1, SMILES [H+]
- (5Z,8Z,11Z,14Z,17Z)-eicosapentaenoate (MNXM727959; chebi:58562), C20H29O2, charge -1, SMILES CC/C=C\C/C=C\C/C=C\C/C=C\C/C=C\CCCC(=O)[O-]
- NADPH (MNXM738702; chebi:57783), C21H26N7O17P3, charge -4, SMILES NC(=O)C1=CN([C@@H]2O[C@H](COP(=O)([O-])OP(=O)([O-])OC[C@H]3O[C@@H](N4C=NC5=C4N=CN=C5N)[C@H](OP(=O)([O-])[O-])[C@@H]3O)[C@@H](O)[C@H]2O)C=CC1
- NADP(+) (MNXM5; chebi:58349), C21H25N7O17P3, charge -3, SMILES NC(=O)C1=CC=C[N+]([C@@H]2O[C@H](COP(=O)([O-])OP(=O)([O-])OC[C@H]3O[C@@H](N4C=NC5=C4N=CN=C5N)[C@H](OP(=O)([O-])[O-])[C@@H]3O)[C@@H](O)[C@H]2O)=C1
- Palustradienal (MNXM7620; chebi:81595), C20H30O, charge 0, SMILES CC(C)C1=CC2=C(CC1)[C@@]1(C)CCC[C@@](C)(C=O)[C@@H]1CC2
- H2O (WATER; mnx:WATER), H2O, charge 0, SMILES [H]O[H]
EC numbers: 1.2.1.5 (aldehyde dehydrogenase [NAD(P)(+)])

The same reaction in each source database:
- ModelSEED rxn36355 (aldehyde dehydrogenase [NAD(P)+]; ALDEHYDE-DEHYDROGENASE-NADORNOP+-RXN.c.metaexp.5Z8Z11Z14Z17Z-EICOSAPENTAENOATE_CPD-8716_NADP_NADPH; ALDH; aldehyde:NAD(P)+ oxidoreductase): H2O + NADP + Palustradienal = NADPH + 2 H+ + Eicosapentaenoic acid
